Regulon: LiuR regulon
Organism: Silicibacter TM1040
Source: RegPrecise 3
Regulator type: Transcription factor
Regulation mode: repressor
Size: 7 genes in 1 operons
Method: comparative genomics reconstruction; positions are relative to the first gene's start codon
Biological process: Branched-chain amino acid degradation
Regulator family: MerR
Regulator locus tag: TM1040_1556
Regulog: LiuR - Rhodobacterales

Regulated operons:
Operon liuR-acdH-TM1040_1558-acdA3-PF04828-acdA-acdB
  Site: AGTTACGTAAACGTCAAG at -98 (score 5.5)
  liuR (TM1040_1556): Predicted transcriptional regulator LiuR of leucine degradation pathway, MerR family
  acdH (TM1040_1557): Acyl-CoA dehydrogenase (EC 1.3.99.3)
  TM1040_1558: hypothetical protein
  acdA3 (TM1040_1559): Acyl-CoA dehydrogenase, long-chain specific, mitochondrial precursor (EC 1.3.99.13)
  PF04828 (TM1040_1560): Glutathione S-transferase, unnamed subgroup (EC 2.5.1.18)
  acdA (TM1040_1561): 3-ketoacyl-CoA thiolase (EC 2.3.1.16) @ Acetyl-CoA acetyltransferase (EC 2.3.1.9)
  acdB (TM1040_1562): Enoyl-CoA hydratase [isoleucine degradation] (EC 4.2.1.17) / 3-hydroxyacyl-CoA dehydrogenase (EC 1.1.1.35) / 3-hydroxybutyryl-CoA epimerase (EC 5.1.2.3)
